spheroidene + 2 reduced [2Fe-2S]-[ferredoxin] + O2 + 2 H(+) = 2-hydroxyspheroidene + 2 oxidized [2Fe-2S]-[ferredoxin] + H2O
Rhea reaction RHEA:49328

Left side:
- spheroidene: CHEBI:35330; formula C41H60O, charge 0; SMILES COC(C)(C)C/C=C/C(C)=C/C=C/C(C)=C/C=C/C(C)=C/C=C/C=C(C)/C=C/C=C(\C)CC/C=C(\C)CCC=C(C)C
- O2 [dioxygen]: CHEBI:15379; formula O2, charge 0; SMILES O=O
- 2 x reduced [2Fe-2S]-[ferredoxin]: GENERIC:10001; reactive part [2Fe-2S](1+) (CHEBI:33738)
- 2 x H(+) [hydron]: CHEBI:15378; formula H, charge 1; SMILES [H+]
Right side:
- 2-hydroxyspheroidene: CHEBI:91221; formula C41H60O2, charge 0; SMILES COC(C)(C)C(O)/C=C/C(C)=C/C=C/C(C)=C/C=C/C(C)=C/C=C/C=C(C)/C=C/C=C(\C)CC/C=C(\C)CCC=C(C)C
- H2O [water]: CHEBI:15377; formula H2O, charge 0; SMILES O
- 2 x oxidized [2Fe-2S]-[ferredoxin]: GENERIC:10000; reactive part [2Fe-2S](2+) (CHEBI:33737)
Reaction SMILES (left to right): COC(C)(C)C/C=C/C(C)=C/C=C/C(C)=C/C=C/C(C)=C/C=C/C=C(C)/C=C/C=C(\C)CC/C=C(\C)CCC=C(C)C.S1[Fe]S[Fe+]1.S1[Fe]S[Fe+]1.O=O.[H+].[H+]>>COC(C)(C)C(O)/C=C/C(C)=C/C=C/C(C)=C/C=C/C(C)=C/C=C/C=C(C)/C=C/C=C(\C)CC/C=C(\C)CCC=C(C)C.S1[Fe+]S[Fe+]1.S1[Fe+]S[Fe+]1.[H]O[H]
Status: approved, chemically balanced.
Cross-references: MetaCyc RXN-15623
Comment: RHEA:49328 part of RHEA:33027

Enzymes curated in Swiss-Prot (3 proteins, 3 organisms):
- Cereibacter sphaeroides (strain ATCC 17023 / DSM 158 / JCM 6121 / CCUG 31486 / LMG 2827 / NBRC 12203 / NCIMB 8253 / ATH 2.4.1.) (Rhodobacter sphaeroides): crtA, Spheroidene monooxygenase (Q3J189; physiological direction left-to-right; by similarity)
- Rhodobacter capsulatus (strain ATCC BAA-309 / NBRC 16581 / SB1003): crtA, Spheroidene monooxygenase (P17055; physiological direction left-to-right; curator inference; PMID:19136077)
- Rubrivivax gelatinosus (Rhodocyclus gelatinosus) (Rhodopseudomonas gelatinosa): crtA, Spheroidene monooxygenase (Q83YH3; physiological direction left-to-right; curator inference; PMID:19136077)

Literature: PMID:20851979, PMID:19136077
